N-terminal N,N-dimethyl-glycyl-L-lysyl-L-glutamyl-[protein] (cpd42837) in ModelSEED biochemistry

Formed in:
- S-Adenosyl-L-methionine + N-terminal N-methyl-glycyl-L-lysyl-L-glutamyl-[protein] <=> S-Adenosyl-homocysteine + H+ + N-terminal N,N-dimethyl-glycyl-L-lysyl-L-glutamyl-[protein] (rxn54470)
Consumed in:
- S-Adenosyl-L-methionine + N-terminal N,N-dimethyl-glycyl-L-lysyl-L-glutamyl-[protein] <=> S-Adenosyl-homocysteine + H+ + N-terminal N,N,N-trimethyl-glycyl-L-lysyl-L-glutamyl-[protein] (rxn54471)